(2E)-2-enoyl-CoA carboxylase/reductase
KEGG ortholog K28720
Symbol: divR, revT, salG
EC: 1.3.1.129

## Functional classification
- KEGG Orthology (KO) > Not Included in Pathway or Brite > Unclassified: metabolism > Enzymes with EC numbers
- Enzymes > 1. Oxidoreductases > 1.3  Acting on the CH-CH group of donors > 1.3.1  With NAD+ or NADP+ as acceptor > 1.3.1.129  (2E)-2-enoyl-CoA carboxylase/reductase

## Cross-references
- COG: COG0604

## References
- Xu Z et al. A branched extender unit shared between two orthogonal polyketide pathways in an endophyte. Angew Chem Int Ed Engl 50:4667-70 (2011) doi:10.1002/anie.201008265
- Miyazawa T et al. Identification of Middle Chain Fatty Acyl-CoA Ligase Responsible for the Biosynthesis of 2-Alkylmalonyl-CoAs for Polyketide Extender Unit. J Biol Chem 290:26994-27011 (2015) doi:10.1074/jbc.M115.677195
